Organism: Aliivibrio fischeri (strain ATCC 700601 / ES114) (Vibrio fischeri)

Sub-pathway: L-tryptophan from chorismate
Step 5 of 5: Tryptophan synthase alpha chain, gene trpA (VF_1027), UniProt Q5E624, EC 4.2.1.20
  (1S,2R)-1-C-(indol-3-yl)glycerol 3-phosphate + L-serine = D-glyceraldehyde 3-phosphate + L-tryptophan + H2O [RHEA:10532]
  Evidence for the pathway: by sequence model
Step 5 of 5: Tryptophan synthase beta chain, gene trpB (VF_1028), UniProt Q5E623, EC 4.2.1.20
  (1S,2R)-1-C-(indol-3-yl)glycerol 3-phosphate + L-serine = D-glyceraldehyde 3-phosphate + L-tryptophan + H2O [RHEA:10532]
  Cofactors: pyridoxal 5'-phosphate
  Function: The beta subunit is responsible for the synthesis of L-tryptophan from indole and L-serine.
  Evidence for the pathway: by sequence model

Pathway: L-tryptophan biosynthesis (amino-acid biosynthesis) in Aliivibrio fischeri (strain ATCC 700601 / ES114) (Vibrio fischeri).
